Drug: Ciprofloxacin hydrochloride (USP)
KEGG drug D02216
Also called: Ciprofloxacin hydrochloride hydrate (JP19); Ciloxan (TN); Cipro (TN); Proquin XR (TN)

Properties
Formula: C17H18FN3O3. HCl. H2O
Exact mass: 385.1205
Mol weight: 385.82

Efficacy
Antibacterial, Nucleic acid biosynthesis inhibitor

Diseases
Typhoid fever
Gonorrhea
Anthrax
Plague
Uncomplicated urinary tract infections

Targets
DNA gyrase

Interactions
CYP inhibition: CYP1A2

Class
Antibacterial
DG01550  Quinolone
DG01549  Fluoroquinolone
Metabolizing enzyme inhibitor
DG01634  CYP1A2 inhibitor

Products
CIPROFLOXACIN (A-S Medication Solutions), CIPROFLOXACIN (A-S Medication Solutions), CIPROFLOXACIN (A-S Medication Solutions), CIPROFLOXACIN (A-S Medication Solutions), CIPROFLOXACIN (A-S Medication Solutions), CIPROFLOXACIN (A-S Medication Solutions), CIPROFLOXACIN (A-S Medication Solutions), CIPROFLOXACIN (A-S Medication Solutions), CIPROFLOXACIN (A-S Medication Solutions), CIPROFLOXACIN (A-S Medication Solutions), CIPROFLOXACIN (Advanced Rx of Tennessee), CIPROFLOXACIN (Advanced Rx of Tennessee), CIPROFLOXACIN (American Health Packaging), CIPROFLOXACIN (American Health Packaging), CIPROFLOXACIN (Amneal Pharmaceuticals NY LLC), CIPROFLOXACIN (Aphena Pharma Solutions - Tennessee), CIPROFLOXACIN (Aphena Pharma Solutions - Tennessee), CIPROFLOXACIN (Aphena Pharma Solutions - Tennessee), CIPROFLOXACIN (Asclemed USA), CIPROFLOXACIN (Asclemed USA), CIPROFLOXACIN (Asclemed USA), CIPROFLOXACIN (Asclemed USA), CIPROFLOXACIN (Aurobindo Pharma Limited), CIPROFLOXACIN (Aurobindo Pharma Limited), CIPROFLOXACIN (Aurobindo Pharma Limited), CIPROFLOXACIN (Bryant Ranch Prepack), CIPROFLOXACIN (Bryant Ranch Prepack), CIPROFLOXACIN (Bryant Ranch Prepack), CIPROFLOXACIN (Bryant Ranch Prepack), CIPROFLOXACIN (Bryant Ranch Prepack), CIPROFLOXACIN (Bryant Ranch Prepack), CIPROFLOXACIN (Bryant Ranch Prepack), CIPROFLOXACIN (Bryant Ranch Prepack), CIPROFLOXACIN (Bryant Ranch Prepack), CIPROFLOXACIN (Bryant Ranch Prepack), CIPROFLOXACIN (Bryant Ranch Prepack), CIPROFLOXACIN (Bryant Ranch Prepack), CIPROFLOXACIN (Bryant Ranch Prepack), CIPROFLOXACIN (Bryant Ranch Prepack), CIPROFLOXACIN (Bryant Ranch Prepack), CIPROFLOXACIN (Bryant Ranch Prepack), CIPROFLOXACIN (Bryant Ranch Prepack), CIPROFLOXACIN (Cardinal Health 107), CIPROFLOXACIN (Carlsbad Technology), CIPROFLOXACIN (Chartwell RX), CIPROFLOXACIN (Chartwell RX), CIPROFLOXACIN (Coupler LLC), CIPROFLOXACIN (Coupler LLC), CIPROFLOXACIN (Coupler LLC), CIPROFLOXACIN (DIRECT RX), CIPROFLOXACIN (Denton Pharma), CIPROFLOXACIN (Direct Rx), CIPROFLOXACIN (DirectRx), CIPROFLOXACIN (DirectRx), CIPROFLOXACIN (Direct_Rx), CIPROFLOXACIN (Direct_Rx), CIPROFLOXACIN (Direct_Rx), CIPROFLOXACIN (Golden State Medical Supply), CIPROFLOXACIN (Golden State Medical Supply), CIPROFLOXACIN (Golden State Medical Supply), CIPROFLOXACIN (HAWAII REPACK), CIPROFLOXACIN (HAWAII REPACK), CIPROFLOXACIN (Hikma Pharmaceuticals USA), CIPROFLOXACIN (Leading Pharma), CIPROFLOXACIN (Major Pharmaceuticals), CIPROFLOXACIN (Method Pharmaceuticals), CIPROFLOXACIN (NCS HealthCare of KY), CIPROFLOXACIN (NCS HealthCare of KY), CIPROFLOXACIN (Northwind Health Company), CIPROFLOXACIN (Northwind Health Company), CIPROFLOXACIN (Northwind Health Company), CIPROFLOXACIN (Northwind Health Company), CIPROFLOXACIN (Northwind Health Company), CIPROFLOXACIN (NuCare Pharmaceutical), CIPROFLOXACIN (NuCare Pharmaceutical), CIPROFLOXACIN (NuCare Pharmaceuticals), CIPROFLOXACIN (NuCare Pharmaceuticals), CIPROFLOXACIN (NuCare Pharmaceuticals), CIPROFLOXACIN (NuCare Pharmaceuticals), CIPROFLOXACIN (NuCare Pharmaceuticals), CIPROFLOXACIN (NuCare Pharmaceuticals), CIPROFLOXACIN (NuCare Pharmaceuticals), CIPROFLOXACIN (NuCare Pharmaceuticals), CIPROFLOXACIN (NuCare Pharmaceuticals), CIPROFLOXACIN (NuCare Pharmaceuticals), CIPROFLOXACIN (NuCare Pharmaceuticals), CIPROFLOXACIN (NuCare Pharmaceuticals), CIPROFLOXACIN (NuCare Pharmaceuticals), CIPROFLOXACIN (NuCare Pharmaceuticals), CIPROFLOXACIN (PD-Rx Pharmaceuticals), CIPROFLOXACIN (PD-Rx Pharmaceuticals), CIPROFLOXACIN (PD-Rx Pharmaceuticals), CIPROFLOXACIN (PD-Rx Pharmaceuticals), CIPROFLOXACIN (PD-Rx Pharmaceuticals), CIPROFLOXACIN (PD-Rx Pharmaceuticals), CIPROFLOXACIN (PD-Rx Pharmaceuticals), CIPROFLOXACIN (PD-Rx Pharmaceuticals), CIPROFLOXACIN (PD-Rx Pharmaceuticals), CIPROFLOXACIN (PD-Rx Pharmaceuticals), CIPROFLOXACIN (PD-Rx Pharmaceuticals), CIPROFLOXACIN (PD-Rx Pharmaceuticals), CIPROFLOXACIN (PD-Rx Pharmaceuticals), CIPROFLOXACIN (PD-Rx Pharmaceuticals), CIPROFLOXACIN (PharmPak), CIPROFLOXACIN (PharmPak), CIPROFLOXACIN (Pharmasource Meds), CIPROFLOXACIN (Preferred Pharmaceuticals), CIPROFLOXACIN (Preferred Pharmaceuticals), CIPROFLOXACIN (Preferred Pharmaceuticals), CIPROFLOXACIN (Preferred Pharmaceuticals), CIPROFLOXACIN (Preferred Pharmaceuticals), CIPROFLOXACIN (Proficient Rx LP), CIPROFLOXACIN (Proficient Rx LP), CIPROFLOXACIN (Proficient Rx LP), CIPROFLOXACIN (Proficient Rx LP), CIPROFLOXACIN (Proficient Rx LP), CIPROFLOXACIN (Proficient Rx LP), CIPROFLOXACIN (Proficient Rx LP), CIPROFLOXACIN (Proficient Rx LP), CIPROFLOXACIN (Proficient Rx LP), CIPROFLOXACIN (QPharma), CIPROFLOXACIN (QPharma), CIPROFLOXACIN (Quality Care Products), CIPROFLOXACIN (REMEDYREPACK), CIPROFLOXACIN (REMEDYREPACK), CIPROFLOXACIN (REMEDYREPACK), CIPROFLOXACIN (REMEDYREPACK), CIPROFLOXACIN (REMEDYREPACK), CIPROFLOXACIN (Redpharm Drug), CIPROFLOXACIN (Redpharm Drug), CIPROFLOXACIN (Redpharm Drug), CIPROFLOXACIN (Redpharm Drug), CIPROFLOXACIN (Rising Pharma Holdings), CIPROFLOXACIN (ST. MARY'S MEDICAL PARK PHARMACY), CIPROFLOXACIN (Solco Healthcare US), CIPROFLOXACIN (Sportpharm LLC), CIPROFLOXACIN (Sportpharm LLC), CIPROFLOXACIN (St. Mary's Medical Park Pharmacy), CIPROFLOXACIN (St. Mary's Medical Park Pharmacy), CIPROFLOXACIN (Teva Pharmaceuticals USA), CIPROFLOXACIN (Umasuto), CIPROFLOXACIN (Yiling Pharmaceutical), CIPROFLOXACIN HCL (Advanced Rx Pharmacy of Tennessee), CIPROFLOXACIN HCL OPHTHALMIC (Altaire Pharmaceuticals), CIPROFLOXACIN HYDROCHLORIDE (A-S Medication Solutions), CIPROFLOXACIN HYDROCHLORIDE (A-S Medication Solutions), CIPROFLOXACIN HYDROCHLORIDE (A-S Medication Solutions), CIPROFLOXACIN HYDROCHLORIDE (A-S Medication Solutions), CIPROFLOXACIN HYDROCHLORIDE (Advagen Pharma Limited), CIPROFLOXACIN HYDROCHLORIDE (Advanced Rx of Tennessee), CIPROFLOXACIN HYDROCHLORIDE (Asclemed USA), CIPROFLOXACIN HYDROCHLORIDE (NuCare Pharmaceuticals), CIPROFLOXACIN HYDROCHLORIDE (NuCare Pharmaceuticals), CIPROFLOXACIN HYDROCHLORIDE (NuCare Pharmaceuticals), CIPROFLOXACIN HYDROCHLORIDE (PD-Rx Pharmaceuticals), CIPROFLOXACIN HYDROCHLORIDE (Preferred Pharmaceuticals), CIPROFLOXACIN HYDROCHLORIDE (Proficient Rx LP), CIPROFLOXACIN HYDROCHLORIDE (Proficient Rx LP), CIPROFLOXACIN HYDROCHLORIDE (REMEDYREPACK), CIPROFLOXACIN HYDROCHLORIDE (Redpharm Drug), CIPROFLOXACIN HYDROCHLORIDE (Redpharm Drug), CIPROFLOXACIN HYDROCHLORIDE (Sandoz), CIPROFLOXACIN HYDROCHLORIDE (VERITYRX), CIPROFLOXACIN HYDROCHLORIDE (Westminster Pharmaceuticals), CIPROFLOXACIN OTIC (Genus Lifesciences)

Classification
Anatomical Therapeutic Chemical (ATC) classification > J ANTIINFECTIVES FOR SYSTEMIC USE > J01 ANTIBACTERIALS FOR SYSTEMIC USE > J01M QUINOLONE ANTIBACTERIALS > J01MA Fluoroquinolones > J01MA02 Ciprofloxacin
Anatomical Therapeutic Chemical (ATC) classification > S SENSORY ORGANS > S01 OPHTHALMOLOGICALS > S01A ANTIINFECTIVES > S01AE Fluoroquinolones > S01AE03 Ciprofloxacin
Anatomical Therapeutic Chemical (ATC) classification > S SENSORY ORGANS > S02 OTOLOGICALS > S02A ANTIINFECTIVES > S02AA Antiinfectives > S02AA15 Ciprofloxacin
Anatomical Therapeutic Chemical (ATC) classification > S SENSORY ORGANS > S03 OPHTHALMOLOGICAL AND OTOLOGICAL PREPARATIONS > S03A ANTIINFECTIVES > S03AA Antiinfectives > S03AA07 Ciprofloxacin
USP drug classification > Antibacterials > Quinolones > Ciprofloxacin
USP drug classification > Ophthalmic Agents > Ophthalmic Anti-Infectives > Antibacterials, Ophthalmic > Ciprofloxacin
USP drug classification > Otic Agents > Otic Anti-Infectives > Ciprofloxacin
Therapeutic category of drugs in Japan > 6  Agents against pathologic organisms and parasites > 62  Chemotherapeutics > 624  Synthetic antibacterials > 6241  Pyridonecarboxylic acids
Drug groups > Antibacterial > DG01550  Quinolone > DG01549  Fluoroquinolone > DG00617  Ciprofloxacin
Drug groups > Metabolizing enzyme inhibitor > DG01634  CYP1A2 inhibitor > DG00617  Ciprofloxacin
Antimicrobials > Antibacterials > Nucleic acid synthesis inhibitor > Fluoroquinolone
Drugs listed in the Japanese Pharmacopoeia > Chemicals
Drug metabolizing enzymes and transporters [br08309.html] > Drug metabolizing enzymes

Comment
Same as: C13993
Therapeutic category: 6241
ATC code: J01MA02 S01AE03 S02AA15 S03AA07
Chemical structure group: DG00617
Product (DG00617): D00186<JP/US> D02216<JP/US>
Product (mixture): D10296<US> D11582<US>

Cross-references
CAS: 86393-32-0
PubChem: 7849275
ChEBI: 59936
LigandBox: D02216
J-GLOBAL: J245.528E
